Pathway: isopentenyl diphosphate biosynthesis via DXP pathway
Organism: Methylorubrum populi (strain ATCC BAA-705 / NCIMB 13946 / BJ001) (Methylobacterium populi)

Class: Isoprenoid biosynthesis

Sub-pathway: isopentenyl diphosphate from 1-deoxy-D-xylulose 5-phosphate
Step 3 of 6: 4-diphosphocytidyl-2-C-methyl-D-erythritol kinase, gene ispE (Mpop_3302), UniProt B1ZIP6, EC 2.7.1.148
  4-CDP-2-C-methyl-D-erythritol + ATP = 4-CDP-2-C-methyl-D-erythritol 2-phosphate + ADP + H(+) [RHEA:18437]
  Function: Catalyzes the phosphorylation of the position 2 hydroxy group of 4-diphosphocytidyl-2C-methyl-D-erythritol.
  Evidence for the pathway: by sequence model
